Causal activity model. Organism: Rattus norvegicus.

1. identical protein binding, enabled by Syp [fluorescence resonance energy transfer: pmid:12181340]
   occurs in: synaptic vesicle membrane (part of hippocampal neuron) [pmid:12181340]
   part of: protein homooligomerization [pmid:12181340]
   provides input for step 2 (Vamp2 protein-containing complex binding) [fluorescence resonance energy transfer: pmid:12181340]

2. protein-containing complex binding, enabled by Vamp2 [fluorescence resonance energy transfer: pmid:12181340]
   occurs in: axon [pmid:12181340]
   part of: vesicle fusion to plasma membrane [pmid:12181340]
   provides input for step 3 (Syp protein carrier activity) [fluorescence resonance energy transfer: pmid:12181340]

3. protein carrier activity, enabled by Syp [mutant phenotype: PMID 14528015]
   occurs in: synaptic vesicle membrane [PMID 14528015]
   part of: synaptic vesicle exocytosis [PMID 14528015]

Gene products: Syp, Vamp2

Model: Syp vesicle fusion (rat)